Reaction catalysed:
- methylphosphonate + 2-oxoglutarate + O2 = hydroxymethylphosphonate + succinate + CO2
Rhea reactions: methylphosphonate + 2-oxoglutarate + O2 = hydroxymethylphosphonate + succinate + CO2 (RHEA:60116)
Cofactors recorded on its proteins: Fe(2+) (1)

Swiss-Prot proteins (1 in 1 organisms):
- Gimesia maris (strain ATCC 29201 / DSM 8797 / 534-30) (Planctomyces maris): phnY* (P0DX11)

This is EC 1.14.11.71, methylphosphonate hydroxylase.
Class: Oxidoreductases (EC 1.-.-.-) > Acting on paired donors, with incorporation or reduction of molecular oxygen. The oxygen incorporated need not be derived from O2 (EC 1.14.-.-) > With 2-oxoglutarate as one donor, and incorporation of one atom each of oxygen into both donors (EC 1.14.11.-)
Comments:
- Requires Fe(II).
- The enzyme, characterized from the marine bacterium Gimesia maris, participates in a methylphosphonate degradation pathway.
